YBX3 (cold shock domain protein A)
Signalling relations curated in SPIKE. Organism: Homo sapiens.

Upstream: E2F1 activates (+) YBX3 by transcription regulation. Generated from Curie catalysis cre933 and reaction (re933) [Calzone 2008, PMID 18319725]
Upstream: MYC activates (+) YBX3 by transcription regulation. MYC putative target genes [Zeller 2006, PMID 17093053]
Interacts with: MAP4K4 [PMID 14743216]; NFYB (IP) [PMID 16189514]; MAP3K14 (Y2H) [PMID 14743216, 17145710]; MAPK1 [PMID 16198352]; GSK3B [PMID 16198352]